Relations of Homo sapiens ZSCAN16 in Comparative Toxicogenomics Database, through Pathway Commons
Gene-to-gene relations here were derived automatically, often by joining two papers through a shared chemical. They need not mean that one gene acts on the other.

ZSCAN16 has its expression controlled by NOG [PMID 27188386]; TGFB1 [PMID 30165855].
ZSCAN16 is affected by 17beta-estradiol [PMID 30165855]; 2,3,7,8-tetrachlorodibenzodioxine [PMID 29704546]; CH-223191 [PMID 29704546]; acetylsalicylic acid [PMID 11906190]; atrazine [PMID 22378314]; avobenzone [PMID 31016361]; benzo[a]pyrene [PMID 27901495]; copper(II) sulfate [PMID 19549813]; cyclosporin A [PMID 25562108]; dicrotophos [PMID 28302478]; dorsomorphin [PMID 27188386]; ethyl methanesulfonate [PMID 23649840]; formaldehyde [PMID 23649840]; geraniol [PMID 27683099]; iron dichloride [PMID 35984750]; lead(0) [PMID 28903495]; leflunomide [PMID 28988120]; methyl methanesulfonate [PMID 23649840]; methylarsonous acid [PMID 23487506]; methylmercury chloride [PMID 28001369]; niclosamide [PMID 36318118]; temozolomide [PMID 31758290]; trichostatin A [PMID 24935251, 26272509, 27188386, 28542535]; urethane [PMID 28818685]; valproic acid [PMID 28001369, 29154799].
ZSCAN16 is affected by vorinostat [PMID 27188386].